# NDUFS4
Organism: Homo sapiens
Identifier: O43181
Protein name: NADH dehydrogenase [ubiquinone] iron-sulfur protein 4, mitochondrial

Regulation collected from pathway and interaction resources:
PRKACA (cAMP-dependent protein kinase catalytic subunit alpha) acts on NDUFS4 [PhosphoSite, iPTMnet; PMID 18291624]
Phosphorylation at Ser173 by PRKACA [PhosphoSite]

Intercellular roles and location: intracellular